Functional analysis of genes involved in the biosynthesis of isoprene in Bacillus subtilis
Functional analysis of genes involved in the biosynthesis of isoprene in Bacillus subtilis. Mattijs K. Julsing, et al. Appl Microbiol Biotechnol. 2007 Jul;75(6):1377-1384. PMC1914294, F1

Methylerythritol phosphate pathway of isoprenoids [Dxs (1), 1 deoxy-d-xylulose 5-phosphate synthase; IspC (2), 2C-methyl-d-erythritol 4-phosphate synthase; IspD (3), 4-diphosphocytidyl-2C-methyl-d-erythritol 4-phosphate synthase; IspE (4), 4-diphosphocytidyl-2C-methyl-d-erythritol kinase; IspF (5), 2C-methyl-d-erythritol 2,4-diphosphate synthase; IspG (6), 2C-methyl-d-erythritol 2,4-cyclodiphosphate; IspH (7), 1-hydroxy-2-methyl-butenyl 4-diphosphate reductase; Idi (8), isopentyl diphosphate isomerase; IspA (9), farnesyl diphosphate synthase]. The putative genes are mentioned in italics for every biosynthetic step, including the essential gene YpgA, which is indicated with an *. Numbering of compounds and biosynthetic steps refers to the text
